An overview of the main metabolic pathways affected by the storage lesion in RBCs during routine storage in the blood bank
Metabolomics in transfusion medicine. Travis Nemkov, et al. Transfusion. ;56(4):980-993. PMC5794012, Fig. 4

An overview of the main metabolic pathways affected by the storage lesion in RBCs during routine storage in the blood bank. Lipolysis and lipid oxidation are excluded for simplification. Of note, omics technologies, such as proteomics and interactomics,, have revealed the unanticipated complexity of the RBC metabolic machinery, suggesting that cytosolic versions of Krebs cycle enzymes (e.g., malate dehydrogenase, alanine and aspartate transaminases, ATP citrate lyase, fumarase, and pyruvate carboxylase) might allow the mature RBC to metabolize tri- and dicarboxylates, as an alternative route to generate reducing coenzymes NADH and NADPH other than glycolysis and the pentose phosphate pathway. Malate levels in RBCs stored in AS-3 are adapted from D’Alessandro et al. Oxidative stress–dependent modulation of metabolic enzymes (G6PDH) and functional proteins involved in oxygen transport and oxygen-dependent metabolic modulation are adapted from Wither et al. and Haines et al. (under review).

Text mining of the figure suggests these Homo sapiens genes: LAT, HPX, ADO, MAL
